CDH5-CTNNB1-PARD3 complex
Homo sapiens, CORUM

Ectopic expression of VE-cadherin in epithelial cells affects tight junction formation. Findings suggest that in endothelial cells, another PAR protein complex exists that localizes to adherens junctions and does not promote cellular polarization through aPKC activity.

Synonyms: PAR-3-VE-cadherin-beta-catenin complex
Functions: cell-cell junction assembly; cell junction; anisotropic cell growth
Cell line: HEK293T cells
Purification: coimmunoprecipitation
Reference: PMID 17057644

Subunits (3):
- CDH5 (cadherin 5): Cadherin-5
- CTNNB1 (catenin beta 1): Catenin beta-1
- PARD3 (par-3 family cell polarity regulator): Partitioning defective 3 homolog
